MNXR162276: Phosphomethylpyrimidine synthase

Reaction: 5'-deoxyadenosine + 4-amino-5-hydroxymethyl-2-methylpyrimidine + formate + CO + L-methionine = 5-amino-1-(5-phospho-beta-D-ribosyl)imidazole + S-adenosyl-L-methionine
Not balanced or not checked.

The same reaction in each source database:
- BiGG PMPS (Phosphomethylpyrimidine synthase): 4-Amino-5-hydroxymethyl-2-methylpyrimidine + 5'-Deoxyadenosine + Formate + L-Methionine + Carbon monoxide = 5-amino-1-(5-phospho-D-ribosyl)imidazole + S-Adenosyl-L-methionine
